Curated chemical-gene interactions, Comparative Toxicogenomics Database (part 3 of 10)
Organism: Rattus norvegicus

- the compound inhibits the reaction [Carbon Tetrachloride results in increased expression of CREB3 mRNA] (PMID 31150632)
- the compound inhibits the reaction [Carbon Tetrachloride results in increased expression of CREB5 mRNA] (PMID 31150632)
- the compound inhibits the reaction [Carbon Tetrachloride results in decreased expression of CREG1 mRNA] (PMID 31150632)
- the compound inhibits the reaction [Carbon Tetrachloride results in increased expression of CRELD2 mRNA] (PMID 31150632)
- the compound inhibits the reaction [Carbon Tetrachloride results in decreased expression of CRIP2 mRNA] (PMID 31150632)
- the compound inhibits the reaction [Carbon Tetrachloride results in decreased expression of CROT mRNA] (PMID 31150632)
- the compound inhibits the reaction [Carbon Tetrachloride results in increased expression of CRTC3 mRNA] (PMID 31150632)
- the compound inhibits the reaction [Carbon Tetrachloride results in increased expression of CRYAB mRNA] (PMID 31150632)
- the compound inhibits the reaction [Carbon Tetrachloride results in increased expression of CRYBG3 mRNA] (PMID 31150632)
- the compound inhibits the reaction [Carbon Tetrachloride results in decreased expression of CRYZ mRNA] (PMID 31150632)
- the compound inhibits the reaction [Carbon Tetrachloride results in increased expression of CSF3R mRNA] (PMID 31150632)
- the compound inhibits the reaction [Carbon Tetrachloride results in decreased expression of CSK mRNA] (PMID 31150632)
- the compound inhibits the reaction [Carbon Tetrachloride results in increased expression of CSMD1 mRNA] (PMID 31150632)
- the compound inhibits the reaction [Carbon Tetrachloride results in increased expression of CSNK1G1 mRNA] (PMID 31150632)
- the compound inhibits the reaction [Carbon Tetrachloride results in increased expression of CSNK1G3 mRNA] (PMID 31150632)
- the compound inhibits the reaction [Carbon Tetrachloride results in decreased expression of CSRP2 mRNA] (PMID 31150632)
- the compound inhibits the reaction [Carbon Tetrachloride results in decreased expression of CTDSP1 mRNA] (PMID 31150632)
- the compound inhibits the reaction [Carbon Tetrachloride results in decreased expression of CTDSP2 mRNA] (PMID 31150632)
- the compound inhibits the reaction [Carbon Tetrachloride results in decreased expression of CTDSPL mRNA] (PMID 31150632)
- the compound inhibits the reaction [Carbon Tetrachloride results in decreased expression of CTF1 mRNA] (PMID 31150632)
- the compound inhibits the reaction [Carbon Tetrachloride results in decreased expression of CTH mRNA] (PMID 31150632)
- the compound inhibits the reaction [Carbon Tetrachloride results in increased expression of CTPS1 mRNA] (PMID 31150632)
- the compound inhibits the reaction [Carbon Tetrachloride results in decreased expression of CTSA mRNA] (PMID 31150632)
- the compound inhibits the reaction [Carbon Tetrachloride results in decreased expression of CTSC mRNA] (PMID 31150632)
- the compound inhibits the reaction [Carbon Tetrachloride results in decreased expression of CTSH mRNA] (PMID 31150632)
- the compound inhibits the reaction [Carbon Tetrachloride results in decreased expression of CTSO mRNA] (PMID 31150632)
- the compound inhibits the reaction [Carbon Tetrachloride results in increased expression of CTTN mRNA] (PMID 31150632)
- the compound inhibits the reaction [Carbon Tetrachloride results in decreased expression of CUL4A mRNA] (PMID 31150632)
- the compound inhibits the reaction [Carbon Tetrachloride results in decreased expression of CUTAL mRNA] (PMID 31150632)
- the compound inhibits the reaction [Carbon Tetrachloride results in increased expression of CXCL1 mRNA] (PMID 31150632)
- the compound inhibits the reaction [Carbon Tetrachloride results in decreased expression of CXCL11 mRNA] (PMID 31150632)
- the compound inhibits the reaction [Carbon Tetrachloride results in decreased expression of CXCL12 mRNA] (PMID 31150632)
- the compound inhibits the reaction [Carbon Tetrachloride results in decreased expression of CXXC5 mRNA] (PMID 31150632)
- the compound inhibits the reaction [Carbon Tetrachloride results in decreased expression of CYB5A mRNA] (PMID 31150632)
- the compound inhibits the reaction [Carbon Tetrachloride results in decreased expression of CYB5B mRNA] (PMID 31150632)
- the compound inhibits the reaction [Carbon Tetrachloride results in decreased expression of CYB5RL mRNA] (PMID 31150632)
- the compound inhibits the reaction [Carbon Tetrachloride results in increased expression of CYGB mRNA] (PMID 31150632)
- the compound inhibits the reaction [Carbon Tetrachloride results in decreased expression of CYP17A1 mRNA] (PMID 31150632)
- the compound inhibits the reaction [Carbon Tetrachloride results in decreased expression of CYP1A2 mRNA] (PMID 31150632)
- the compound inhibits the reaction [Carbon Tetrachloride results in decreased expression of CYP27A1 mRNA] (PMID 31150632)
- the compound inhibits the reaction [Carbon Tetrachloride results in decreased expression of CYP2A1 mRNA] (PMID 31150632)
- the compound inhibits the reaction [Carbon Tetrachloride results in decreased expression of CYP2B3 mRNA] (PMID 31150632)
- the compound inhibits the reaction [Carbon Tetrachloride results in decreased expression of CYP2C12 mRNA] (PMID 31150632)
- the compound inhibits the reaction [Carbon Tetrachloride results in decreased expression of CYP2C23 mRNA] (PMID 31150632)
- the compound inhibits the reaction [Carbon Tetrachloride results in decreased expression of CYP2C6 mRNA] (PMID 31150632)
- the compound inhibits the reaction [Carbon Tetrachloride results in decreased expression of CYP2C7 mRNA] (PMID 31150632)
- the compound inhibits the reaction [Carbon Tetrachloride results in decreased expression of CYP2D2 mRNA] (PMID 31150632)
- the compound inhibits the reaction [Carbon Tetrachloride results in decreased expression of CYP2D3 mRNA] (PMID 31150632)
- the compound inhibits the reaction [Carbon Tetrachloride results in decreased expression of CYP2E1 mRNA] (PMID 31150632)
- the compound inhibits the reaction [Carbon Tetrachloride results in decreased expression of CYP2F4 mRNA] (PMID 31150632)
- the compound inhibits the reaction [Carbon Tetrachloride results in decreased expression of CYP2T1 mRNA] (PMID 31150632)
- the compound inhibits the reaction [Carbon Tetrachloride results in decreased expression of CYP39A1 mRNA] (PMID 31150632)
- the compound inhibits the reaction [Carbon Tetrachloride results in decreased expression of CYP4A1 mRNA] (PMID 31150632)
- the compound inhibits the reaction [Carbon Tetrachloride results in decreased expression of CYP4F39 mRNA] (PMID 31150632)
- the compound inhibits the reaction [Carbon Tetrachloride results in decreased expression of CYP4F4 mRNA] (PMID 31150632)
- the compound inhibits the reaction [Carbon Tetrachloride results in decreased expression of CYP7A1 mRNA] (PMID 31150632)
- the compound inhibits the reaction [Carbon Tetrachloride results in decreased expression of CYP8B1 mRNA] (PMID 31150632)
- the compound inhibits the reaction [Carbon Tetrachloride results in increased expression of CYTH2 mRNA] (PMID 31150632)
- the compound inhibits the reaction [Carbon Tetrachloride results in decreased expression of D2HGDH mRNA] (PMID 31150632)
- the compound inhibits the reaction [Carbon Tetrachloride results in decreased expression of DAB1 mRNA] (PMID 31150632)
- the compound inhibits the reaction [Carbon Tetrachloride results in decreased expression of DAB2IP mRNA] (PMID 31150632)
- the compound inhibits the reaction [Carbon Tetrachloride results in increased expression of DACT2 mRNA] (PMID 31150632)
- the compound inhibits the reaction [Carbon Tetrachloride results in decreased expression of DARS2 mRNA] (PMID 31150632)
- the compound inhibits the reaction [Carbon Tetrachloride results in decreased expression of DBP mRNA] (PMID 31150632)
- the compound inhibits the reaction [Carbon Tetrachloride results in decreased expression of DCAF11 mRNA] (PMID 31150632)
- the compound inhibits the reaction [Carbon Tetrachloride results in increased expression of DCAF12 mRNA] (PMID 31150632)
- the compound inhibits the reaction [Carbon Tetrachloride results in increased expression of DCBLD2 mRNA] (PMID 31150632)
- the compound inhibits the reaction [Carbon Tetrachloride results in increased expression of DCUN1D3 mRNA] (PMID 31150632)
- the compound inhibits the reaction [Carbon Tetrachloride results in decreased expression of DCXR mRNA] (PMID 31150632)
- the compound inhibits the reaction [Carbon Tetrachloride results in decreased expression of DDB2 mRNA] (PMID 31150632)
- the compound inhibits the reaction [Carbon Tetrachloride results in decreased expression of DDC mRNA] (PMID 31150632)
- the compound inhibits the reaction [Carbon Tetrachloride results in increased expression of DDIT3 mRNA] (PMID 31150632)
- the compound inhibits the reaction [Carbon Tetrachloride results in decreased expression of DDO mRNA] (PMID 31150632)
- the compound inhibits the reaction [Carbon Tetrachloride results in decreased expression of DDT mRNA] (PMID 31150632)
- the compound inhibits the reaction [Carbon Tetrachloride results in increased expression of DDX1 mRNA] (PMID 31150632)
- the compound inhibits the reaction [Carbon Tetrachloride results in increased expression of DDX10 mRNA] (PMID 31150632)
- the compound inhibits the reaction [Carbon Tetrachloride results in increased expression of DDX18 mRNA] (PMID 31150632)
- the compound inhibits the reaction [Carbon Tetrachloride results in increased expression of DDX21 mRNA] (PMID 31150632)
- the compound inhibits the reaction [Carbon Tetrachloride results in increased expression of DDX24 mRNA] (PMID 31150632)
- the compound inhibits the reaction [Carbon Tetrachloride results in increased expression of DDX27 mRNA] (PMID 31150632)
- the compound inhibits the reaction [Carbon Tetrachloride results in increased expression of DDX31 mRNA] (PMID 31150632)
- the compound inhibits the reaction [Carbon Tetrachloride results in increased expression of DDX39A mRNA] (PMID 31150632)
- the compound inhibits the reaction [Carbon Tetrachloride results in increased expression of DDX42 mRNA] (PMID 31150632)
- the compound inhibits the reaction [Carbon Tetrachloride results in increased expression of DDX49 mRNA] (PMID 31150632)
- the compound inhibits the reaction [Carbon Tetrachloride results in increased expression of DDX50 mRNA] (PMID 31150632)
- the compound inhibits the reaction [Carbon Tetrachloride results in increased expression of DDX56 mRNA] (PMID 31150632)
- the compound inhibits the reaction [Carbon Tetrachloride results in decreased expression of DDX60 mRNA] (PMID 31150632)
- the compound inhibits the reaction [Carbon Tetrachloride results in decreased expression of DECR1 mRNA] (PMID 31150632)
- the compound inhibits the reaction [Carbon Tetrachloride results in decreased expression of DECR2 mRNA] (PMID 31150632)
- the compound inhibits the reaction [Carbon Tetrachloride results in decreased expression of DENND1C mRNA] (PMID 31150632)
- the compound inhibits the reaction [Carbon Tetrachloride results in decreased expression of DENND2B mRNA] (PMID 31150632)
- the compound inhibits the reaction [Carbon Tetrachloride results in increased expression of DENND2C mRNA] (PMID 31150632)
- the compound inhibits the reaction [Carbon Tetrachloride results in decreased expression of DENND6B mRNA] (PMID 31150632)
- the compound inhibits the reaction [Carbon Tetrachloride results in decreased expression of DEPP1 mRNA] (PMID 31150632)
- the compound inhibits the reaction [Carbon Tetrachloride results in decreased expression of DEPTOR mRNA] (PMID 31150632)
- the compound inhibits the reaction [Carbon Tetrachloride results in decreased expression of DERA mRNA] (PMID 31150632)
- the compound inhibits the reaction [Carbon Tetrachloride results in increased expression of DERL3 mRNA] (PMID 31150632)
- the compound inhibits the reaction [Carbon Tetrachloride results in increased expression of DES mRNA] (PMID 31150632)
- the compound inhibits the reaction [Carbon Tetrachloride results in decreased expression of DGAT2 mRNA] (PMID 31150632)
- the compound inhibits the reaction [Carbon Tetrachloride results in decreased expression of DGKA mRNA] (PMID 31150632)
- the compound inhibits the reaction [Carbon Tetrachloride results in increased expression of DGKH mRNA] (PMID 31150632)
- the compound inhibits the reaction [Carbon Tetrachloride results in decreased expression of DHFR mRNA] (PMID 31150632)
- the compound inhibits the reaction [Carbon Tetrachloride results in decreased expression of DHRS1 mRNA] (PMID 31150632)
- the compound inhibits the reaction [Carbon Tetrachloride results in decreased expression of DHRS11 mRNA] (PMID 31150632)
- the compound inhibits the reaction [Carbon Tetrachloride results in decreased expression of DHRS3 mRNA] (PMID 31150632)
- the compound inhibits the reaction [Carbon Tetrachloride results in decreased expression of DHRS4 mRNA] (PMID 31150632)
- the compound inhibits the reaction [Carbon Tetrachloride results in decreased expression of DHTKD1 mRNA] (PMID 31150632)
- the compound inhibits the reaction [Carbon Tetrachloride results in increased expression of DHX33 mRNA] (PMID 31150632)
- the compound inhibits the reaction [Carbon Tetrachloride results in decreased expression of DHX58 mRNA] (PMID 31150632)
- the compound inhibits the reaction [Carbon Tetrachloride results in increased expression of DIEXF mRNA] (PMID 31150632)
- the compound inhibits the reaction [Carbon Tetrachloride results in increased expression of DIMT1 mRNA] (PMID 31150632)
- the compound inhibits the reaction [Carbon Tetrachloride results in decreased expression of DIO1 mRNA] (PMID 31150632)
- the compound inhibits the reaction [Carbon Tetrachloride results in increased expression of DIO3 mRNA] (PMID 31150632)
- the compound inhibits the reaction [Carbon Tetrachloride results in increased expression of DKC1 mRNA] (PMID 31150632)
- the compound inhibits the reaction [Carbon Tetrachloride results in decreased expression of DLG3 mRNA] (PMID 31150632)
- the compound inhibits the reaction [Carbon Tetrachloride results in increased expression of DMBT1 mRNA] (PMID 31150632)
- the compound inhibits the reaction [Carbon Tetrachloride results in decreased expression of DMGDH mRNA] (PMID 31150632)
- the compound inhibits the reaction [Carbon Tetrachloride results in decreased expression of DMPK mRNA] (PMID 31150632)
- the compound inhibits the reaction [Carbon Tetrachloride results in increased expression of DNAJB11 mRNA] (PMID 31150632)
- the compound inhibits the reaction [Carbon Tetrachloride results in increased expression of DNAJB4 mRNA] (PMID 31150632)
- the compound inhibits the reaction [Carbon Tetrachloride results in increased expression of DNAJB9 mRNA] (PMID 31150632)
- the compound inhibits the reaction [Carbon Tetrachloride results in decreased expression of DNAJC12 mRNA] (PMID 31150632)
- the compound inhibits the reaction [Carbon Tetrachloride results in decreased expression of DNAJC19 mRNA] (PMID 31150632)
- the compound inhibits the reaction [Carbon Tetrachloride results in increased expression of DNAJC2 mRNA] (PMID 31150632)
- the compound inhibits the reaction [Carbon Tetrachloride results in increased expression of DNAJC25 mRNA] (PMID 31150632)
- the compound inhibits the reaction [Carbon Tetrachloride results in increased expression of DNAJC3 mRNA] (PMID 31150632)
- the compound inhibits the reaction [Carbon Tetrachloride results in decreased expression of DNASE2 mRNA] (PMID 31150632)
- the compound inhibits the reaction [Carbon Tetrachloride results in increased expression of DNLZ mRNA] (PMID 31150632)
- the compound inhibits the reaction [Carbon Tetrachloride results in increased expression of DOC2A mRNA] (PMID 31150632)
- the compound inhibits the reaction [Carbon Tetrachloride results in decreased expression of DOLK mRNA] (PMID 31150632)
- the compound inhibits the reaction [Carbon Tetrachloride results in decreased expression of DPF3 mRNA] (PMID 31150632)
- the compound inhibits the reaction [Carbon Tetrachloride results in increased expression of DPH1 mRNA] (PMID 31150632)
- the compound inhibits the reaction [Carbon Tetrachloride results in decreased expression of DPY19L3 mRNA] (PMID 31150632)
- the compound inhibits the reaction [Carbon Tetrachloride results in decreased expression of DPYD mRNA] (PMID 31150632)
- the compound inhibits the reaction [Carbon Tetrachloride results in decreased expression of DPYS mRNA] (PMID 31150632)
- the compound inhibits the reaction [Carbon Tetrachloride results in decreased expression of DRAM2 mRNA] (PMID 31150632)
- the compound inhibits the reaction [Carbon Tetrachloride results in increased expression of DSC2 mRNA] (PMID 31150632)
- the compound inhibits the reaction [Carbon Tetrachloride results in decreased expression of DTD2 mRNA] (PMID 31150632)
- the compound inhibits the reaction [Carbon Tetrachloride results in increased expression of DUS4L mRNA] (PMID 31150632)
- the compound inhibits the reaction [Carbon Tetrachloride results in increased expression of DUSP10 mRNA] (PMID 31150632)
- the compound inhibits the reaction [Carbon Tetrachloride results in increased expression of DUSP16 mRNA] (PMID 31150632)
- the compound inhibits the reaction [Carbon Tetrachloride results in decreased expression of DUSP28 mRNA] (PMID 31150632)
- the compound inhibits the reaction [Carbon Tetrachloride results in increased expression of DUSP4 mRNA] (PMID 31150632)
- the compound inhibits the reaction [Carbon Tetrachloride results in increased expression of DUSP8 mRNA] (PMID 31150632)
- the compound inhibits the reaction [Carbon Tetrachloride results in decreased expression of DUT mRNA] (PMID 31150632)
- the compound inhibits the reaction [Carbon Tetrachloride results in increased expression of DYNLL1 mRNA] (PMID 31150632)
- the compound inhibits the reaction [Carbon Tetrachloride results in increased expression of DYNLT1 mRNA] (PMID 31150632)
- the compound inhibits the reaction [Carbon Tetrachloride results in decreased expression of DYNLT3 mRNA] (PMID 31150632)
- the compound inhibits the reaction [Carbon Tetrachloride results in decreased expression of DYRK1B mRNA] (PMID 31150632)
- the compound inhibits the reaction [Carbon Tetrachloride results in increased expression of DYRK3 mRNA] (PMID 31150632)
- the compound inhibits the reaction [Carbon Tetrachloride results in increased expression of E2F4 mRNA] (PMID 31150632)
- the compound inhibits the reaction [Carbon Tetrachloride results in increased expression of E2F5 mRNA] (PMID 31150632)
- the compound inhibits the reaction [Carbon Tetrachloride results in increased expression of EAF1 mRNA] (PMID 31150632)
- the compound inhibits the reaction [Carbon Tetrachloride results in increased expression of EBNA1BP2 mRNA] (PMID 31150632)
- the compound inhibits the reaction [Carbon Tetrachloride results in decreased expression of EBP mRNA] (PMID 31150632)
- the compound inhibits the reaction [Carbon Tetrachloride results in increased expression of ECE2 mRNA] (PMID 31150632)
- the compound inhibits the reaction [Carbon Tetrachloride results in decreased expression of ECH1 mRNA] (PMID 31150632)
- the compound inhibits the reaction [Carbon Tetrachloride results in decreased expression of ECHDC2 mRNA] (PMID 31150632)
- the compound inhibits the reaction [Carbon Tetrachloride results in decreased expression of ECHDC3 mRNA] (PMID 31150632)
- the compound inhibits the reaction [Carbon Tetrachloride results in decreased expression of ECHS1 mRNA] (PMID 31150632)
- the compound inhibits the reaction [Carbon Tetrachloride results in decreased expression of ECI2 mRNA] (PMID 31150632)
- the compound inhibits the reaction [Carbon Tetrachloride results in decreased expression of ECI3 mRNA] (PMID 31150632)
- the compound inhibits the reaction [Carbon Tetrachloride results in decreased expression of EDAR mRNA] (PMID 31150632)
- the compound inhibits the reaction [Carbon Tetrachloride results in increased expression of EEF1E1 mRNA] (PMID 31150632)
- the compound inhibits the reaction [Carbon Tetrachloride results in decreased expression of EEF2K mRNA] (PMID 31150632)
- the compound inhibits the reaction [Carbon Tetrachloride results in increased expression of EFL1 mRNA] (PMID 31150632)
- the compound inhibits the reaction [Carbon Tetrachloride results in decreased expression of EGF mRNA] (PMID 31150632)
- the compound inhibits the reaction [Carbon Tetrachloride results in increased expression of EGLN3 mRNA] (PMID 31150632)
- the compound inhibits the reaction [Carbon Tetrachloride results in increased expression of EHD4 mRNA] (PMID 31150632)
- the compound inhibits the reaction [Carbon Tetrachloride results in decreased expression of EHHADH mRNA] (PMID 31150632)
- the compound inhibits the reaction [Carbon Tetrachloride results in decreased expression of EI24 mRNA] (PMID 31150632)
- the compound inhibits the reaction [Carbon Tetrachloride results in increased expression of EID3 mRNA] (PMID 31150632)
- the compound inhibits the reaction [Carbon Tetrachloride results in increased expression of EIF1A mRNA] (PMID 31150632)
- the compound inhibits the reaction [Carbon Tetrachloride results in increased expression of EIF1AD mRNA] (PMID 31150632)
- the compound inhibits the reaction [Carbon Tetrachloride results in increased expression of EIF2B3 mRNA] (PMID 31150632)
- the compound inhibits the reaction [Carbon Tetrachloride results in increased expression of EIF2S1 mRNA] (PMID 31150632)
- the compound inhibits the reaction [Carbon Tetrachloride results in increased expression of EIF3B mRNA] (PMID 31150632)
- the compound inhibits the reaction [Carbon Tetrachloride results in increased expression of EIF3C mRNA] (PMID 31150632)
- the compound inhibits the reaction [Carbon Tetrachloride results in increased expression of EIF3D mRNA] (PMID 31150632)
- the compound inhibits the reaction [Carbon Tetrachloride results in increased expression of EIF3J mRNA] (PMID 31150632)
- the compound inhibits the reaction [Carbon Tetrachloride results in increased expression of EIF4A1 mRNA] (PMID 31150632)
- the compound inhibits the reaction [Carbon Tetrachloride results in increased expression of EIF4EBP1 mRNA] (PMID 31150632)
- the compound inhibits the reaction [Carbon Tetrachloride results in increased expression of EIF5-PS1 mRNA] (PMID 31150632)
- the compound inhibits the reaction [Carbon Tetrachloride results in increased expression of EIF6-PS1 mRNA] (PMID 31150632)
- the compound inhibits the reaction [Carbon Tetrachloride results in increased expression of ELF4 mRNA] (PMID 31150632)
- the compound inhibits the reaction [Carbon Tetrachloride results in increased expression of ELFN1 mRNA] (PMID 31150632)
- the compound inhibits the reaction [Carbon Tetrachloride results in decreased expression of ELMOD3 mRNA] (PMID 31150632)
- the compound inhibits the reaction [Carbon Tetrachloride results in decreased expression of ELOVL2 mRNA] (PMID 31150632)
- the compound inhibits the reaction [Carbon Tetrachloride results in increased expression of ELOVL7 mRNA] (PMID 31150632)
- the compound inhibits the reaction [Carbon Tetrachloride results in decreased expression of EMCN mRNA] (PMID 31150632)
- the compound inhibits the reaction [Carbon Tetrachloride results in decreased expression of ENPP2 mRNA] (PMID 31150632)
- the compound inhibits the reaction [Carbon Tetrachloride results in decreased expression of ENPP5 mRNA] (PMID 31150632)
- the compound inhibits the reaction [Carbon Tetrachloride results in decreased expression of ENTPD4 mRNA] (PMID 31150632)
- the compound inhibits the reaction [Carbon Tetrachloride results in increased expression of ENTPD5 mRNA] (PMID 31150632)
- the compound inhibits the reaction [Carbon Tetrachloride results in decreased expression of ENTPD8 mRNA] (PMID 31150632)
- the compound inhibits the reaction [Carbon Tetrachloride results in increased expression of EOGT mRNA] (PMID 31150632)
- the compound inhibits the reaction [Carbon Tetrachloride results in decreased expression of EPB41L4B mRNA] (PMID 31150632)
- the compound inhibits the reaction [Carbon Tetrachloride results in increased expression of EPCAM mRNA] (PMID 31150632)
- the compound inhibits the reaction [Carbon Tetrachloride results in decreased expression of EPHB6 mRNA] (PMID 31150632)
- the compound inhibits the reaction [Carbon Tetrachloride results in decreased expression of EPHX2 mRNA] (PMID 31150632)
- the compound inhibits the reaction [Carbon Tetrachloride results in increased expression of EPN2 mRNA] (PMID 31150632)
- the compound inhibits the reaction [Carbon Tetrachloride results in decreased expression of ERBB3 mRNA] (PMID 31150632)
- the compound inhibits the reaction [Carbon Tetrachloride results in increased expression of ERC2 mRNA] (PMID 31150632)
- the compound inhibits the reaction [Carbon Tetrachloride results in increased expression of ERCC1 mRNA] (PMID 31150632)
- the compound inhibits the reaction [Carbon Tetrachloride results in decreased expression of ERGIC3 mRNA] (PMID 31150632)
- the compound inhibits the reaction [Carbon Tetrachloride results in increased expression of ERH mRNA] (PMID 31150632)
- the compound inhibits the reaction [Carbon Tetrachloride results in increased expression of ERN1 mRNA] (PMID 31150632)
- the compound inhibits the reaction [Carbon Tetrachloride results in decreased expression of ESD mRNA] (PMID 31150632)
- the compound inhibits the reaction [Carbon Tetrachloride results in decreased expression of ESRRG mRNA] (PMID 31150632)
- the compound inhibits the reaction [Carbon Tetrachloride results in increased expression of ESYT1 mRNA] (PMID 31150632)
- the compound inhibits the reaction [Carbon Tetrachloride results in decreased expression of ETFA mRNA] (PMID 31150632)
- the compound inhibits the reaction [Carbon Tetrachloride results in decreased expression of ETFB mRNA] (PMID 31150632)
- the compound inhibits the reaction [Carbon Tetrachloride results in decreased expression of ETFDH mRNA] (PMID 31150632)
- the compound inhibits the reaction [Carbon Tetrachloride results in decreased expression of ETNK2 mRNA] (PMID 31150632)
- the compound inhibits the reaction [Carbon Tetrachloride results in increased expression of ETS2 mRNA] (PMID 31150632)
- the compound inhibits the reaction [Carbon Tetrachloride results in decreased expression of ETV3 mRNA] (PMID 31150632)
- the compound inhibits the reaction [Carbon Tetrachloride results in decreased expression of EVA1A mRNA] (PMID 31150632)
- the compound inhibits the reaction [Carbon Tetrachloride results in decreased expression of EVI5 mRNA] (PMID 31150632)
- the compound inhibits the reaction [Carbon Tetrachloride results in decreased expression of EVI5L mRNA] (PMID 31150632)
- the compound inhibits the reaction [Carbon Tetrachloride results in increased expression of EXOSC1 mRNA] (PMID 31150632)
- the compound inhibits the reaction [Carbon Tetrachloride results in decreased expression of EXTL1 mRNA] (PMID 31150632)
- the compound inhibits the reaction [Carbon Tetrachloride results in decreased expression of EXTL2 mRNA] (PMID 31150632)
- the compound inhibits the reaction [Carbon Tetrachloride results in decreased expression of F10 mRNA] (PMID 31150632)
- the compound inhibits the reaction [Carbon Tetrachloride results in decreased expression of F11 mRNA] (PMID 31150632)
- the compound inhibits the reaction [Carbon Tetrachloride results in decreased expression of F13B mRNA] (PMID 31150632)
- the compound inhibits the reaction [Carbon Tetrachloride results in decreased expression of F2 mRNA] (PMID 31150632)
- the compound inhibits the reaction [Carbon Tetrachloride results in increased expression of F2RL1 mRNA] (PMID 31150632)
- the compound inhibits the reaction [Carbon Tetrachloride results in decreased expression of F7 mRNA] (PMID 31150632)

Compound: schizandrin B (MeSH C015499)
